Candidate Homo sapiens genes, from OCR of the figure and alias matching: CDK2, ATM, ATR, MYC, BAD, BAX, CASP3, CASP9, TSC2, PTEN, COP1, MDM2, CDK4, BID, RAX, PERP

Caption: KEGG pathway suggested that various targets in p53 signaling were tightly associated with ADQ pharmacological action. The red rectangle nodes represent the most significant genes or biological pathways associated with ADQ pharmaoclogical action (P = 0.00003896097).
Paper: Network Pharmacology-Based Validation of Caveolin-1 as a Key Mediator of Ai Du Qing Inhibition of Drug Resistance in Breast Cancer. Neng Wang, et al. Front Pharmacol. 2018;9:1106. PMC6176282, F9
Pathway figure: KEGG pathway suggested that various targets in p53 signaling were tightly associated with ADQ pharmacological action
